Engineered drug delivery systems targeting the gut microbiota to enhance cancer therapy and reduce toxicity
Strategic modulation of the gastrointestinal microbiome to enhance pancreatic cancer immunotherapy. Satveer Jagwani, et al. Drug Discov Today. 2025 Dec;30(12). PMC12875293, F3

Engineered drug delivery systems targeting the gut microbiota to enhance cancer therapy and reduce toxicity. These systems – including polymeric, inorganic, lipid-based biomaterials, and extracellular vesicles – improve the intestinal delivery and bioavailability of prebiotics, probiotics, and postbiotics. By overcoming physiological barriers, they modulate the intestinal immune system through activation of antigen-presenting cells, CD4+ and CD8+ T cells, and natural killer (NK) cells, thereby restoring microbial balance, enhancing immune checkpoint inhibitor efficacy, and minimizing treatment-related toxicities. Short-chain fatty acids (SCFAs) exert additional immunomodulatory effects within the tumor microenvironment (TME) by activating signal transducer and activator of transcription 3 (STAT3) and mammalian target of rapamycin (mTOR)–ribosomal S6 kinase (S6K) pathways. They promote interleukin-10 (IL-10), IL-12, and IL-2 production in T cells, enhance cytotoxic responses via histone deacetylase (HDAC) inhibition, and downregulate immune evasion markers such as poliovirus receptor (PVR)/CD155 through phosphoinositide 3-kinase (PI3K)/protein kinase B (AKT) inhibition. These effects involve regulators such as euchromatic histone-lysine N-methyltransferase 2 (EHMT2), tumor necrosis factor-α-induced protein 1 (TNFAIP1), and protein arginine methyltransferase 1 (PRMT1), highlighting the potential of microbiome-targeted interventions in reshaping antitumor immunity. This figure was created with BioRender.com

Possible Homo sapiens genes, matched automatically to the figure's text: CD4, IFNG, COIL, IL5, EHMT2, TNFAIP1, PRMT1, MTOR, CD86, CD80, CD28
